5,6-dihydrouridine(20a) in tRNA (cpd42472) in ModelSEED biochemistry

Consumed in:
- NADP + 5,6-dihydrouridine(20a) in tRNA <=> NADPH + H+ + uridine(20a) in tRNA (rxn53479)
- NAD + 5,6-dihydrouridine(20a) in tRNA <=> NADH + H+ + uridine(20a) in tRNA (rxn53480)